Relations of Homo sapiens MIOX in KEGG, through Pathway Commons
Pathway Commons derived these pairs by rule from the database's reactions. Any PMIDs belong to those reactions, and may not test the pair.

MIOX catalyses a step that follows the step catalysed by GLA.
MIOX catalyses a step that precedes the step catalysed by GUSB.